# Mutation-caused aberrant Abeta to anterograde axonal transport
KEGG network element N01018, Homo sapiens
Type: Variant

[Definition]
APP* -> Abeta -> CHRNA7 -> Ca2+ -> CAPN -> CDK5R1 == CDK5 -> MAPT -| (TUBA+TUBB)

[Steps]
(1) APP* leads to Abeta (Amyloid beta protein 42, Amyloid beta protein 40).
(2) Abeta activates CHRNA7.
(3) CHRNA7 leads to Ca2+ (Calcium cation).
(4) Ca2+ activates CAPN (CAPN1, CAPN2).
(5) CAPN activates CDK5R1.
(6) CDK5R1 forms a complex with CDK5.
(7) CDK5 activates MAPT.
(8) MAPT inhibits (TUBA+TUBB) ((TUBA1A, TUBA1B, TUBA1C, TUBA3C, TUBA3D, TUBA3E, TUBA4A, TUBA8)+(TUBB, TUBB1, TUBB2A, TUBB2B, TUBB3, TUBB4A, TUBB4B, TUBB6, TUBB8)).

[Variants]
  351v1 (APP*)  APP mutation

[Metabolites]
  Beta-amyloid protein 42 (C16515)
  Beta-amyloid protein 40 (C16514)
  Calcium cation (C00076)

[Genes]
  APP; amyloid beta precursor protein (GeneID 351)
  CHRNA7; cholinergic receptor nicotinic alpha 7 subunit (GeneID 1139)
  CAPN1; calpain 1 (GeneID 823)
  CAPN2; calpain 2 (GeneID 824)
  CDK5R1; cyclin dependent kinase 5 regulatory subunit 1 (GeneID 8851)
  CDK5; cyclin dependent kinase 5 (GeneID 1020)
  MAPT; microtubule associated protein tau (GeneID 4137)
  TUBA1A; tubulin alpha 1a (GeneID 7846)
  TUBA1B; tubulin alpha 1b (GeneID 10376)
  TUBA1C; tubulin alpha 1c (GeneID 84790)
  TUBA3C; tubulin alpha 3c (GeneID 7278)
  TUBA3D; tubulin alpha 3d (GeneID 113457)
  TUBA3E; tubulin alpha 3e (GeneID 112714)
  TUBA4A; tubulin alpha 4a (GeneID 7277)
  TUBA8; tubulin alpha 8 (GeneID 51807)
  TUBB; tubulin beta class I (GeneID 203068)
  TUBB1; tubulin beta 1 class VI (GeneID 81027)
  TUBB2A; tubulin beta 2A class IIa (GeneID 7280)
  TUBB2B; tubulin beta 2B class IIb (GeneID 347733)
  TUBB3; tubulin beta 3 class III (GeneID 10381)
  TUBB4A; tubulin beta 4A class IVa (GeneID 10382)
  TUBB4B; tubulin beta 4B class IVb (GeneID 10383)
  TUBB6; tubulin beta 6 class V (GeneID 84617)
  TUBB8; tubulin beta 8 class VIII (GeneID 347688)

[Network maps]
  Alzheimer disease (nt06460)
  Pathways of neurodegeneration (nt06466)

[Pathways]
  Alzheimer disease (hsa05010)

[Diseases]
  Alzheimer disease (H00056)

[References]
  Wasser CR and Herz J. Reelin: Neurodevelopmental Architect and Homeostatic Regulator of Excitatory Synapses. J Biol Chem 292:1330-1338 (2017) doi:10.1074/jbc.R116.766782
  Vargas LM et al. Amyloid-beta oligomers synaptotoxicity: The emerging role of EphA4/c-Abl signaling in Alzheimer's disease. Biochim Biophys Acta Mol Basis Dis 1864:1148-1159 (2018) doi:10.1016/j.bbadis.2018.01.023
  Wang ZX et al. Axonal transport defects in Alzheimer's disease. Mol Neurobiol 51:1309-21 (2015) doi:10.1007/s12035-014-8810-x
  Zempel H et al. Abeta oligomers cause localized Ca(2+) elevation, missorting of endogenous Tau into dendrites, Tau phosphorylation, and destruction of microtubules and spines. J Neurosci 30:11938-50 (2010) doi:10.1523/JNEUROSCI.2357-10.2010
